SynGO synapse annotation of Ppm1h
Organism: Mus musculus
Type: Gene Ontology causal activity model
Rationale: The authors used synaptosomes derived from vGlut-Venus knockin mice to enrich for glutamatergic presynaptic terminals. Mass spectrometry was performed to detect protein content, which identified PPM1H. Although this method favors the detection of presynaptic proteins, postsynaptic or extrasynaptic localization of PPM1H cannot be excluded with this method.. Experimental description: Our S-synaptosome preparation was adapted from two previously published protocols (Hebb & Whittaker, 1958; Huttner et al, 1983). Briefly, forebrains of one or two mice were homogenized in 4 ml of ice-cold homogenization buffer (0.32 M Sucrose, 4 mM HEPES pH 7.4, 1 μM PMSF, 1 μg/ml Aprotinin, 1 μg/ml Leupeptin) using a 5-ml glass-Teflon homogenizer with 12 gentle strokes.
Gene products: Ppm1h

Annotated activities:
1. activity of Ppm1h [PMID 24413018]
   occurs in: synapse (part of glutamatergic synapse (part of forebrain)) [PMID 24413018]